Cadmium
Chironomus riparius, Comparative Toxicogenomics Database, MeSH D002104

Cadmium results in increased expression of mRNA:
- GSTD3, GSTE1, GSTO1, GSTS1, GSTS2, GSTS3 (PMID 21276481)
- CAT (PMID 21807119)
- HSP27 (PMID 24297481)

Cadmium affects the expression of mRNA:
- GSTD2, GSTT1, GSTZ1 (PMID 21276481)

Cadmium results in increased activity of protein:
- CAT (PMID 21807119)

Interactions in context:
- [Cadmium co-treated with Copper] results in increased expression of DRONC mRNA (PMID 31071664)
- [Cadmium co-treated with Copper] results in increased expression of GP93 mRNA (PMID 31071664)
